Ceramide synthase
Class: enzyme

Members:
- ceramide synthase 1: CERS1 (ceramide synthase 1)
- ceramide synthase 2: CERS2 (ceramide synthase 2)
- ceramide synthase 3: CERS3 (ceramide synthase 3)
- ceramide synthase 4: CERS4 (ceramide synthase 4)
- ceramide synthase 5: CERS5 (ceramide synthase 5)
- ceramide synthase 6: CERS6 (ceramide synthase 6)